abelson tyrosine-protein kinase 1
KEGG ortholog K06619
Symbol: ABL1
EC: 2.7.10.2

[Pathways]
  ErbB signaling pathway (map04012)
  Ras signaling pathway (map04014)
  Cell cycle (map04110)
  Axon guidance (map04360)
  IgSF CAM signaling (map04517)
  Neurotrophin signaling pathway (map04722)
  Pathogenic Escherichia coli infection (map05130)
  Pathways in cancer (map05200)
  MicroRNAs in cancer (map05206)
  Chemical carcinogenesis - reactive oxygen species (map05208)
  Chronic myeloid leukemia (map05220)
  Viral myocarditis (map05416)

[Diseases]
  B-cell acute lymphoblastic leukemia (H00001)
  Chronic myeloid leukemia (H00004)
  Congenital heart defects and skeletal malformations syndrome (H02982)

[Functional classification]
  KEGG Orthology (KO) > Brite Hierarchies > Protein families: metabolism > Protein kinases
  Enzymes > 2. Transferases > 2.7  Transferring phosphorus-containing groups > 2.7.10  Protein-tyrosine kinases > 2.7.10.2  non-specific protein-tyrosine kinase
  Protein kinases > Non-receptor tyrosine kinases > ABL family

[Genes in model organisms]
  Homo sapiens (human): ABL1
  Mus musculus (house mouse): Abl1
  Drosophila melanogaster (fruit fly): Abl
  Caenorhabditis elegans (nematode): abl-1
  Rattus norvegicus (rat): Abl1
  Danio rerio (zebrafish): abl1

[Cross-references]
  GO: 0004715

[References]
  Colicelli J. ABL tyrosine kinases: evolution of function, regulation, and specificity. Sci Signal 3:re6 (2010) doi:10.1126/scisignal.3139re6
